Pathway: D-tagatose 6-phosphate degradation
Organism: Escherichia coli O127:H6 (strain E2348/69 / EPEC)

Class: Carbohydrate metabolism

Sub-pathway: D-glyceraldehyde 3-phosphate and glycerone phosphate from D-tagatose 6-phosphate
Step 2 of 2: D-tagatose-1,6-bisphosphate aldolase subunit GatY, gene gatY (E2348C_2241), UniProt B7UFB3, EC 4.1.2.40
  D-tagatofuranose 1,6-bisphosphate = D-glyceraldehyde 3-phosphate + dihydroxyacetone phosphate [RHEA:22948]
  Cofactors: Zn(2+)
  Evidence for the pathway: by sequence model
Step 2 of 2: D-tagatose-1,6-bisphosphate aldolase subunit GatZ, gene gatZ (E2348C_2240), UniProt B7UFB2
  Function: Component of the tagatose-1,6-bisphosphate aldolase GatYZ that is required for full activity and stability of the Y subunit. Could have a chaperone-like function for the proper and stable folding of GatY. When expressed alone, GatZ does not show any aldolase activity. Is involved in the catabolism of galactitol.
  Evidence for the pathway: by sequence model
Step 2 of 2: D-tagatose-1,6-bisphosphate aldolase subunit KbaY, gene kbaY (E2348C_3423), UniProt B7UJ37, EC 4.1.2.40
  D-tagatofuranose 1,6-bisphosphate = D-glyceraldehyde 3-phosphate + dihydroxyacetone phosphate [RHEA:22948]
  Cofactors: Zn(2+)
  Function: Catalytic subunit of the tagatose-1,6-bisphosphate aldolase KbaYZ, which catalyzes the reversible aldol condensation of dihydroxyacetone phosphate (DHAP or glycerone-phosphate) with glyceraldehyde 3-phosphate (G3P) to produce tagatose 1,6-bisphosphate (TBP). Requires KbaZ subunit for full activity and stability.
  Evidence for the pathway: by sequence model
Step 2 of 2: D-tagatose-1,6-bisphosphate aldolase subunit KbaZ, gene kbaZ (E2348C_3416), UniProt B7UJ30
  Function: Component of the tagatose-1,6-bisphosphate aldolase KbaYZ that is required for full activity and stability of the Y subunit. Could have a chaperone-like function for the proper and stable folding of KbaY. When expressed alone, KbaZ does not show any aldolase activity.
  Evidence for the pathway: by sequence model
